Organism: Parabacteroides distasonis (strain ATCC 8503 / DSM 20701 / CIP 104284 / JCM 5825 / NCTC 11152)

Sub-pathway: (R)-pantoate from 3-methyl-2-oxobutanoate
Step 1 of 2: 3-methyl-2-oxobutanoate hydroxymethyltransferase, gene panB (BDI_0812), UniProt A6LA68, EC 2.1.2.11
  (6R)-5,10-methylene-5,6,7,8-tetrahydrofolate + 3-methyl-2-oxobutanoate + H2O = 2-dehydropantoate + (6S)-5,6,7,8-tetrahydrofolate [RHEA:11824]
  Cofactors: Mg(2+)
  Location: Cytoplasm
  Evidence for the pathway: by sequence model

Sub-pathway: beta-alanine from L-aspartate
Step 1 of 1: Aspartate 1-decarboxylase, gene panD (BDI_0214), UniProt A6L8I7, EC 4.1.1.11
  L-aspartate + H(+) = beta-alanine + CO2 [RHEA:19497]
  Cofactors: pyruvate
  Location: Cytoplasm
  Function: Catalyzes the pyruvoyl-dependent decarboxylation of aspartate to produce beta-alanine.
  Evidence for the pathway: by sequence model

Sub-pathway: (R)-pantothenate from (R)-pantoate and beta-alanine
Step 1 of 1: Pantothenate synthetase, gene panC (BDI_0213), UniProt A6L8I6, EC 6.3.2.1
  (R)-pantoate + beta-alanine + ATP = (R)-pantothenate + AMP + diphosphate + H(+) [RHEA:10912]
  Location: Cytoplasm
  Evidence for the pathway: by sequence model

Pathway: (R)-pantothenate biosynthesis (cofactor biosynthesis) in Parabacteroides distasonis (strain ATCC 8503 / DSM 20701 / CIP 104284 / JCM 5825 / NCTC 11152).
